quinone
Homo sapiens, Comparative Toxicogenomics Database, MeSH C004532

Quinone results in increased expression of protein:
- CCL11, CCL2, CCL3, CCL4, CCL5, CXCL8, IL6 (PMID 17572062)
- HIF1A, LDHA, PFKFB3, PFKL, PGK1, PKM (PMID 30448556)
- BECN1, CASP9, PINK1, PRKN (PMID 29567065)
- GCLM, GSS, HMOX1, NQO1 (PMID 21059386)
- CD80, CD86, PRKCB (PMID 31958493)
- BAX, TP53 (PMID 20499891)

Quinone results in decreased expression of mRNA:
- ALKBH5, ELAVL1, FTO, HNRNPC, IGF2BP1, PCNA, RPL36, VIRMA (PMID 38367942)
- ACAA2, ACADVL, CPT1A, CPT2, CRAT, HADHA (PMID 32478940)
- SIRT6, TUG1 (PMID 39357595)
- JAG1 (PMID 22960397)

Quinone results in increased expression of mRNA:
- CXCL12, DKK1, KITLG, RUNX2, WNT5A (PMID 22960397)
- AKR1C2, CYP1A1, MAFF, NQO1 (PMID 20491607)
- PINK1, PRKN (PMID 29567065)
- CDKN1A (PMID 14976336)
- CXCL8 (PMID 23724284)
- METTL3 (PMID 38367942)
- NFE2L2 (PMID 26862668)
- TOP2A (PMID 18778717)

Quinone results in decreased expression of protein:
- AKT1, CCNA1, CDK2, MTOR, PIK3R1 (PMID 39357595)
- CCND1, MECOM (PMID 35092719)
- CPT1A, HADHA (PMID 32478940)
- BCL2 (PMID 20499891)
- NOX4 (PMID 30448556)
- SQSTM1 (PMID 29567065)

Quinone results in increased activity of protein:
- CASP8, CASP9 (PMID 32478940)
- CASP3 (PMID 20499891)
- MYB (PMID 18778717)
- TOP2A (PMID 15833037)

Quinone results in decreased activity of protein:
- CASP3 (PMID 17051661)
- CASP7 (PMID 22960397)
- PTPN1 (PMID 33814511)
- TOP2A (PMID 11468185)

Quinone results in increased secretion of protein:
- IL10, IL12B (PMID 31958493)
- CXCL8 (PMID 20541004)

Quinone affects the localization of protein:
- AHR (PMID 27853106)
- BACH1 (PMID 28645578)

Quinone affects the activity of protein:
- TOP2A, TOP2B (PMID 33760604)

Quinone binds to protein:
- ALB (PMID 11489749)

Quinone results in increased cleavage of protein:
- CASP3 (PMID 39357595)

Quinone results in increased phosphorylation of protein:
- H2AX (PMID 18835433)

Quinone results in increased expression of:
- MIR34A (PMID 39357595)

Quinone results in decreased phosphorylation of protein:
- MTOR (PMID 35092719)

Quinone metabolite affects the activity of protein:
- TOP2A (PMID 16906772)

Interactions in context:
- MIR34A inhibits the reaction [TUG1 inhibits the reaction [quinone results in decreased expression of AKT1 protein]] (PMID 39357595)
- TUG1 inhibits the reaction [quinone results in decreased expression of AKT1 protein] (PMID 39357595)
- ALB protein binds to quinone (PMID 9826945)
- Benzene promotes the reaction [quinone binds to ALB protein] (PMID 17366815)
- quinone inhibits the reaction [ALB protein binds to Bromcresol Green] (PMID 36436547)
- quinone promotes the reaction [IFNG protein results in increased expression of APOL1 mRNA] (PMID 31248982)
- quinone promotes the reaction [benzyloxycarbonylleucyl-leucyl-leucine aldehyde results in increased ubiquitination of BACH1 protein] (PMID 28645578)
- MIR34A inhibits the reaction [TUG1 inhibits the reaction [quinone results in increased expression of BAX protein]] (PMID 39357595)
- TUG1 inhibits the reaction [quinone results in increased expression of BAX protein] (PMID 39357595)
- [HIF1A protein co-treated with quinone] results in increased expression of BCL2 protein (PMID 30448556)
- MIR34A inhibits the reaction [TUG1 inhibits the reaction [quinone results in decreased expression of BCL2 protein]] (PMID 39357595)
- TUG1 inhibits the reaction [quinone results in decreased expression of BCL2 protein] (PMID 39357595)
- Cyclosporine inhibits the reaction [quinone results in increased expression of BECN1 protein] (PMID 29567065)
- Carnitine inhibits the reaction [quinone results in increased activity of CASP3 protein] (PMID 32478940)
- MIR34A inhibits the reaction [TUG1 inhibits the reaction [quinone results in increased cleavage of CASP3 protein]] (PMID 39357595)
- TUG1 inhibits the reaction [quinone results in increased cleavage of CASP3 protein] (PMID 39357595)
- Carnitine inhibits the reaction [quinone results in increased activity of CASP8 protein] (PMID 32478940)
- Carnitine inhibits the reaction [quinone results in increased activity of CASP9 protein] (PMID 32478940)
- Cyclosporine inhibits the reaction [quinone results in increased expression of CASP9 protein] (PMID 29567065)
- CAT protein inhibits the reaction [quinone results in increased abundance of Reactive Oxygen Species] (PMID 15795063)
- CAT protein inhibits the reaction [quinone results in increased phosphorylation of and results in increased activity of MAPK1 protein] (PMID 15795063)
- CAT protein inhibits the reaction [quinone results in increased phosphorylation of and results in increased activity of MAPK3 protein] (PMID 15795063)
- CAT protein results in decreased susceptibility to quinone (PMID 10193577)
- MIR34A inhibits the reaction [TUG1 inhibits the reaction [quinone results in decreased expression of CCNA1 protein]] (PMID 39357595)
- TUG1 inhibits the reaction [quinone results in decreased expression of CCNA1 protein] (PMID 39357595)
- MECOM protein affects the reaction [quinone results in decreased expression of CCND1 protein] (PMID 35092719)
- MIR34A inhibits the reaction [TUG1 inhibits the reaction [quinone results in decreased expression of CDK2 protein]] (PMID 39357595)
- TUG1 inhibits the reaction [quinone results in decreased expression of CDK2 protein] (PMID 39357595)
- Carnitine inhibits the reaction [quinone results in decreased expression of CPT1A protein] (PMID 32478940)
- quinone binds to and affects the folding of CRYAA protein (PMID 29196190)
- quinone promotes the reaction [[CSF1R protein co-treated with Lipopolysaccharides] results in increased abundance of Nitric Oxide] (PMID 7884313)
- DHRS7 protein results in increased reduction of quinone (PMID 24246760)
- quinone promotes the reaction [1,4-naphthoquinone results in increased phosphorylation of EGFR protein] (PMID 33814511)
- quinone promotes the reaction [IFNG protein results in increased expression of GBP1 mRNA] (PMID 31248982)
- NFE2L2 mRNA affects the reaction [quinone results in increased expression of GSS protein] (PMID 21059386)
- Carnitine inhibits the reaction [quinone results in decreased expression of HADHA protein] (PMID 32478940)
- [HIF1A protein co-treated with quinone] results in increased expression of LDHA protein (PMID 30448556)
- [HIF1A protein co-treated with quinone] results in increased expression of PDK1 protein (PMID 30448556)
- [HIF1A protein co-treated with quinone] results in increased expression of PFKFB3 protein (PMID 30448556)
- [HIF1A protein co-treated with quinone] results in increased expression of PFKL protein (PMID 30448556)
- [HIF1A protein co-treated with quinone] results in increased expression of PGK1 protein (PMID 30448556)
- [HIF1A protein co-treated with quinone] results in increased expression of PKM protein (PMID 30448556)
- [HIF1A protein co-treated with quinone] results in increased expression of SLC2A1 protein (PMID 30448556)
- NFE2L2 mRNA affects the reaction [quinone results in increased expression of HMOX1 protein] (PMID 21059386)
- quinone promotes the reaction [IFNG protein results in increased expression of IRF1 mRNA] (PMID 31248982)
- quinone promotes the reaction [IFNG protein results in increased phosphorylation of and results in increased activity of STAT1 protein] (PMID 31248982)
- IGF2BP1 inhibits the reaction [quinone results in decreased expression of RPL36 mRNA] (PMID 38367942)
- quinone promotes the reaction [IGF2BP1 protein binds to RPL36 mRNA] (PMID 38367942)
- quinone inhibits the reaction [[Tetradecanoylphorbol Acetate co-treated with Ionomycin] results in increased expression of IL10 protein] (PMID 17572062)
- quinone analog binds to and results in decreased activity of KDR protein (PMID 16302797)
- 2-(2-amino-3-methoxyphenyl)-4H-1-benzopyran-4-one inhibits the reaction [quinone results in increased phosphorylation of and results in increased activity of MAPK1 protein] (PMID 15795063)
- quinone results in increased phosphorylation of and results in increased activity of MAPK1 protein (PMID 15795063)
- 2-(2-amino-3-methoxyphenyl)-4H-1-benzopyran-4-one inhibits the reaction [quinone results in increased phosphorylation of and results in increased activity of MAPK3 protein] (PMID 15795063)
- quinone results in increased phosphorylation of and results in increased activity of MAPK3 protein (PMID 15795063)
- quinone promotes the reaction [MAPT protein binds to MAPT protein] (PMID 16180106)
- MECOM protein affects the reaction [quinone results in decreased phosphorylation of MTOR protein] (PMID 35092719)
- MIR34A inhibits the reaction [TUG1 inhibits the reaction [quinone results in decreased expression of MTOR protein]] (PMID 39357595)
- MIR34A inhibits the reaction [TUG1 inhibits the reaction [quinone results in decreased expression of PIK3R1 protein]] (PMID 39357595)
- TUG1 inhibits the reaction [quinone results in increased expression of MIR34A] (PMID 39357595)
- [[MPO protein co-treated with Hydrogen Peroxide] results in increased metabolism of hydroquinone] which results in increased chemical synthesis of quinone (PMID 31248982)
- [[[MPO protein co-treated with Hydrogen Peroxide] results in increased metabolism of hydroquinone] which results in increased chemical synthesis of quinone] which results in decreased activity of PTPN2 protein (PMID 31248982)
- TUG1 inhibits the reaction [quinone results in decreased expression of MTOR protein] (PMID 39357595)
- MYB protein promotes the reaction [quinone results in increased expression of TOP2A mRNA] (PMID 18778717)
- quinone affects the localization of and results in increased degradation of NFE2L2 protein (PMID 28645578)
- quinone inhibits the reaction [benzyloxycarbonylleucyl-leucyl-leucine aldehyde results in increased ubiquitination of NFE2L2 protein] (PMID 28645578)
- quinone results in increased expression of and affects the localization of NFE2L2 protein (PMID 21059386)
- TUG1 inhibits the reaction [quinone results in decreased expression of PIK3R1 protein] (PMID 39357595)
- Acetylcysteine inhibits the reaction [quinone results in increased expression of PINK1 protein] (PMID 29567065)
- Cyclosporine inhibits the reaction [quinone results in increased expression of PINK1 mRNA] (PMID 29567065)
- Cyclosporine inhibits the reaction [quinone results in increased expression of PINK1 protein] (PMID 29567065)
- Acetylcysteine inhibits the reaction [quinone results in increased expression of PRKN protein] (PMID 29567065)
- Cyclosporine inhibits the reaction [quinone results in increased expression of PRKN mRNA] (PMID 29567065)
- Cyclosporine inhibits the reaction [quinone results in increased expression of PRKN protein] (PMID 29567065)
- Glutathione inhibits the reaction [quinone results in decreased activity of PTPN2 protein] (PMID 31248982)
- quinone binds to and results in decreased activity of PTPN2 protein (PMID 31248982)
- Vanadates inhibits the reaction [quinone results in decreased activity of PTPN2 protein] (PMID 31248982)
- quinone results in decreased methylation of and results in decreased stability of and results in decreased expression of RPL36 mRNA (PMID 38367942)
- TUG1 inhibits the reaction [quinone results in decreased expression of SIRT6 mRNA] (PMID 39357595)
- Cyclosporine inhibits the reaction [quinone results in decreased expression of SQSTM1 protein] (PMID 29567065)
- quinone binds to and affects the activity of TOP2A protein (PMID 15935817)
- quinone binds to and results in decreased activity of TOP2A protein (PMID 22218491)
- TUG1 results in decreased susceptibility to quinone (PMID 39357595)

Effects on cell and tissue processes:
- Carnitine inhibits the reaction [quinone results in increased apoptotic process], in K562 Cells (PMID 32478940)
- HIF1A protein inhibits the reaction [quinone results in increased apoptotic process], in K562 Cells (PMID 30448556)
- MECOM protein affects the reaction [quinone results in increased apoptotic process], in K562 Cells (PMID 35092719)
- quinone results in increased apoptotic process, in K562 Cells (PMID 30448556, 32478940, 35092719)
- quinone results in increased apoptotic process, in Bone Marrow, Mesenchymal Stem Cells, Cells, Cultured (PMID 22960397)
- quinone affects carnitine metabolic process, in K562 Cells (PMID 32478940)
- [quinone affects carnitine metabolic process] which results in decreased abundance of Carnitine, in K562 Cells (PMID 32478940)
- MECOM protein affects the reaction [quinone results in decreased cell population proliferation], in K562 Cells (PMID 35092719)
- quinone results in decreased cell population proliferation, in K562 Cells (PMID 30448556, 35092719)
- SERPINB2 protein affects the reaction [MECOM protein affects the reaction [quinone results in decreased cell population proliferation]], in K562 Cells (PMID 35092719)
- Acetylcysteine inhibits the reaction [quinone results in decreased cellular metabolic process], in Kidney Tubules, Proximal, Epithelial Cells, Cell Line (PMID 30976846)
- Acetylcysteine inhibits the reaction [quinone results in decreased cellular metabolic process], in Liver, Epithelial Cells, Cell Line (PMID 30976846)
- Carnitine inhibits the reaction [quinone results in decreased cellular metabolic process], in K562 Cells (PMID 32478940)
- MECOM protein affects the reaction [quinone results in decreased cellular metabolic process], in K562 Cells (PMID 35092719)
- quinone affects cellular metabolic process, in Bone Marrow, Mesenchymal Stem Cells, Cells, Cultured (PMID 22960397)
- quinone results in decreased cellular metabolic process, in Kidney Tubules, Proximal, Epithelial Cells, Cell Line (PMID 30976846)
- quinone results in decreased cellular metabolic process, in Liver, Epithelial Cells, Cell Line (PMID 30976846)
- quinone results in decreased cellular metabolic process, in K562 Cells (PMID 32478940, 35092719)
- quinone results in decreased cellular metabolic process, in Retinal Pigment Epithelium, Cells, Cultured (PMID 32334435)
- Resveratrol inhibits the reaction [quinone results in decreased cellular metabolic process], in Retinal Pigment Epithelium, Cells, Cultured (PMID 32334435)
- Ascorbic Acid inhibits the reaction [[quinone affects the activity of TOP2A protein] which results in increased cellular response to DNA damage stimulus] (PMID 33760604)
- Ascorbic Acid inhibits the reaction [[quinone affects the activity of TOP2B protein] which results in increased cellular response to DNA damage stimulus] (PMID 33760604)
- Ascorbic Acid inhibits the reaction [[quinone results in increased DNA topoisomerase type II (double strand cut, ATP-hydrolyzing) activity] which results in increased cellular response to DNA damage stimulus] (PMID 33760604)
- Carnitine inhibits the reaction [quinone results in increased cellular response to DNA damage stimulus], in K562 Cells (PMID 32478940)
- Dithiothreitol inhibits the reaction [[quinone affects the activity of TOP2A protein] which results in increased cellular response to DNA damage stimulus] (PMID 33760604)
- Dithiothreitol inhibits the reaction [[quinone affects the activity of TOP2B protein] which results in increased cellular response to DNA damage stimulus] (PMID 33760604)
- Dithiothreitol inhibits the reaction [[quinone results in increased DNA topoisomerase type II (double strand cut, ATP-hydrolyzing) activity] which results in increased cellular response to DNA damage stimulus] (PMID 33760604)
- [quinone affects the activity of TOP2A protein] which results in increased cellular response to DNA damage stimulus (PMID 33760604)
- [quinone affects the activity of TOP2B protein] which results in increased cellular response to DNA damage stimulus (PMID 33760604)
- quinone results in increased cellular response to DNA damage stimulus, in K562 Cells (PMID 32478940)
- [quinone results in increased DNA topoisomerase type II (double strand cut, ATP-hydrolyzing) activity] which results in increased cellular response to DNA damage stimulus (PMID 33760604)
- quinone results in increased cellular response to xenobiotic stimulus, in Skin, Cells, Cultured (PMID 33301901)
- [quinone results in increased cellular response to xenobiotic stimulus] which results in increased regulation of DNA-templated transcription, in Skin, Cells, Cultured (PMID 33301901)
- quinone affects cysteine-type endopeptidase activity, in Bone Marrow, Mesenchymal Stem Cells, Cells, Cultured (PMID 22960397)
- quinone results in decreased DNA methylation, in Liver, Cell Line (PMID 21953684)
- quinone results in decreased DNA-methyltransferase activity, in Liver, Cell Line (PMID 21953684)
- quinone results in increased DNA topoisomerase type II (double strand cut, ATP-hydrolyzing) activity (PMID 33760604)
- MECOM protein affects the reaction [quinone inhibits the reaction [[Hemin co-treated with Tetradecanoylphorbol Acetate] results in increased erythrocyte differentiation]], in K562 Cells (PMID 35092719)
- quinone inhibits the reaction [[Hemin co-treated with Tetradecanoylphorbol Acetate] results in increased erythrocyte differentiation], in K562 Cells (PMID 35092719)
- MECOM protein affects the reaction [[quinone affects mitotic cell cycle process] which affects G0 to G1 transition], in K562 Cells (PMID 35092719)
- [quinone affects mitotic cell cycle process] which affects G0 to G1 transition, in K562 Cells (PMID 35092719)
- SERPINB2 protein affects the reaction [MECOM protein affects the reaction [[quinone affects mitotic cell cycle process] which affects G0 to G1 transition]], in K562 Cells (PMID 35092719)
- MECOM protein affects the reaction [[quinone affects mitotic cell cycle process] which affects G2/M transition of mitotic cell cycle], in K562 Cells (PMID 35092719)
- [quinone affects mitotic cell cycle process] which affects G2/M transition of mitotic cell cycle, in K562 Cells (PMID 35092719)
- SERPINB2 protein affects the reaction [MECOM protein affects the reaction [[quinone affects mitotic cell cycle process] which affects G2/M transition of mitotic cell cycle]], in K562 Cells (PMID 35092719)
- HIF1A protein inhibits the reaction [quinone results in decreased glycolytic process], in K562 Cells (PMID 30448556)
- quinone results in decreased glycolytic process, in K562 Cells (PMID 30448556)
- Carnitine inhibits the reaction [[quinone affects lipid catabolic process] which results in increased abundance of Malondialdehyde], in K562 Cells, Intracellular Space (PMID 32478940)
- quinone affects lipid catabolic process, in K562 Cells, Intracellular Space (PMID 32478940)
- [quinone affects lipid catabolic process] which results in increased abundance of Malondialdehyde, in K562 Cells, Intracellular Space (PMID 32478940)
- MECOM protein affects the reaction [quinone inhibits the reaction [[Hemin co-treated with Tetradecanoylphorbol Acetate] results in increased megakaryocyte differentiation]], in K562 Cells (PMID 35092719)
- quinone inhibits the reaction [[Hemin co-treated with Tetradecanoylphorbol Acetate] results in increased megakaryocyte differentiation], in K562 Cells (PMID 35092719)
- MECOM protein affects the reaction [[quinone affects mitotic cell cycle process] which affects mitotic S phase], in K562 Cells (PMID 35092719)
- quinone affects mitotic cell cycle process, in K562 Cells (PMID 35092719)
- [quinone affects mitotic cell cycle process] which affects mitotic S phase, in K562 Cells (PMID 35092719)
- SERPINB2 protein affects the reaction [MECOM protein affects the reaction [[quinone affects mitotic cell cycle process] which affects mitotic S phase]], in K562 Cells (PMID 35092719)
- IGF2BP1 inhibits the reaction [quinone results in increased negative regulation of cell population proliferation], in Blood Cells, Cell Line, Transformed (PMID 38367942)
- MIR34A inhibits the reaction [TUG1 inhibits the reaction [quinone results in increased negative regulation of cell population proliferation]], in Cell Line, Tumor (PMID 39357595)
- quinone results in increased negative regulation of cell population proliferation, in Blood Cells, Cell Line, Transformed (PMID 38367942)
- quinone results in increased negative regulation of cell population proliferation, in Cell Line, Tumor (PMID 39357595)
- TUG1 inhibits the reaction [quinone results in increased negative regulation of cell population proliferation], in Cell Line, Tumor (PMID 39357595)
- HIF1A protein affects the reaction [quinone results in increased negative regulation of mitotic cell cycle], in K562 Cells (PMID 30448556)
- MIR34A inhibits the reaction [TUG1 inhibits the reaction [quinone results in increased negative regulation of mitotic cell cycle]], in Cell Line, Tumor (PMID 39357595)
- quinone results in increased negative regulation of mitotic cell cycle, in K562 Cells (PMID 30448556)
- quinone results in increased negative regulation of mitotic cell cycle, in Cell Line, Tumor (PMID 39357595)
- TUG1 inhibits the reaction [quinone results in increased negative regulation of mitotic cell cycle], in Cell Line, Tumor (PMID 39357595)
- Cyclosporine promotes the reaction [quinone results in increased positive regulation of apoptotic process], in HL-60 Cells (PMID 29567065)
- MIR34A inhibits the reaction [TUG1 inhibits the reaction [quinone results in increased positive regulation of apoptotic process]], in Cell Line, Tumor (PMID 39357595)
- MIR34A promotes the reaction [quinone results in increased positive regulation of apoptotic process], in Cell Line, Tumor (PMID 39357595)
- quinone results in increased positive regulation of apoptotic process, in HL-60 Cells (PMID 29567065)
- quinone results in increased positive regulation of apoptotic process, in Cell Line, Tumor (PMID 39357595)
- SIRT6 inhibits the reaction [MIR34A promotes the reaction [quinone results in increased positive regulation of apoptotic process]], in Cell Line, Tumor (PMID 39357595)
- TUG1 inhibits the reaction [quinone results in increased positive regulation of apoptotic process], in Cell Line, Tumor (PMID 39357595)
- quinone results in increased positive regulation of cysteine-type endopeptidase activity involved in apoptotic process, in Cell Line, Tumor (PMID 39357595)
- TUG1 inhibits the reaction [quinone results in increased positive regulation of cysteine-type endopeptidase activity involved in apoptotic process], in Cell Line, Tumor (PMID 39357595)
- quinone results in decreased positive regulation of mitochondrial membrane potential, in HL-60 Cells (PMID 29567065)
- Cyclosporine inhibits the reaction [quinone results in increased positive regulation of mitophagy], in HL-60 Cells (PMID 29567065)
- quinone results in increased positive regulation of mitophagy, in HL-60 Cells (PMID 29567065)
- MIR34A inhibits the reaction [TUG1 inhibits the reaction [[quinone results in increased positive regulation of reactive oxygen species biosynthetic process] which results in increased abundance of Reactive Oxygen Species]], in Cell Line, Tumor (PMID 39357595)
- MIR34A promotes the reaction [[quinone results in increased positive regulation of reactive oxygen species biosynthetic process] which results in increased abundance of Reactive Oxygen Species], in Cell Line, Tumor (PMID 39357595)
- quinone results in increased positive regulation of reactive oxygen species biosynthetic process, in HL-60 Cells (PMID 29567065)
- [quinone results in increased positive regulation of reactive oxygen species biosynthetic process] which results in increased abundance of Reactive Oxygen Species, in Cell Line, Tumor (PMID 39357595)
- SIRT6 inhibits the reaction [MIR34A promotes the reaction [[quinone results in increased positive regulation of reactive oxygen species biosynthetic process] which results in increased abundance of Reactive Oxygen Species]], in Cell Line, Tumor (PMID 39357595)
- TUG1 inhibits the reaction [[quinone results in increased positive regulation of reactive oxygen species biosynthetic process] which results in increased abundance of Reactive Oxygen Species], in Cell Line, Tumor (PMID 39357595)
- Cyclosporine inhibits the reaction [quinone results in increased protein lipidation involved in autophagosome assembly], in HL-60 Cells (PMID 29567065)
- quinone results in increased protein lipidation involved in autophagosome assembly, in HL-60 Cells (PMID 29567065)
- Acetylcysteine inhibits the reaction [[quinone results in increased reactive oxygen species biosynthetic process] which results in increased abundance of Reactive Oxygen Species], in Liver, Epithelial Cells, Cell Line, Intracellular Space (PMID 30976846)
- HIF1A protein inhibits the reaction [quinone results in increased reactive oxygen species biosynthetic process], in K562 Cells (PMID 30448556)
- quinone results in increased reactive oxygen species biosynthetic process, in K562 Cells (PMID 30448556)
- quinone results in increased reactive oxygen species biosynthetic process, in Liver, Epithelial Cells, Cell Line, Intracellular Space (PMID 30976846)
- [quinone results in increased reactive oxygen species biosynthetic process] which results in increased abundance of Reactive Oxygen Species, in Liver, Epithelial Cells, Cell Line, Intracellular Space (PMID 30976846)
- Carnitine inhibits the reaction [[quinone affects reactive oxygen species metabolic process] which results in increased abundance of Reactive Oxygen Species], in K562 Cells, Intracellular Space (PMID 32478940)
- quinone affects reactive oxygen species metabolic process, in Endothelial Cells, Cell Line (PMID 31953210)
- quinone affects reactive oxygen species metabolic process, in K562 Cells, Intracellular Space (PMID 32478940)
- [quinone affects reactive oxygen species metabolic process] which results in increased abundance of Hydrogen Peroxide, in Endothelial Cells, Cell Line (PMID 31953210)
- [quinone affects reactive oxygen species metabolic process] which results in increased abundance of Reactive Oxygen Species, in K562 Cells, Intracellular Space (PMID 32478940)
- Carnitine inhibits the reaction [quinone affects regulation of mitochondrial membrane potential], in K562 Cells, Mitochondrial Membranes (PMID 32478940)
- quinone affects regulation of mitochondrial membrane potential, in K562 Cells, Mitochondrial Membranes (PMID 32478940)
